Organism: Escherichia coli
Category: Protein Pathway / Gene Regulatory; Cellular Response

Reactions and transport
1. Uxu operon transcriptional regulator (uxuR) => Uxu operon transcriptional regulator (uxuR) (the change is not specified)

Proteins
Uxu operon transcriptional regulator (uxuR, P39161)

Summary
The glucuronate pathway operon is a bicistronic operon consisting of the genes uxuA and uxuB. The transcription of this operon is activated by CRP-cAMP DNA-binding transcriptional dual regulator binding to -57.5 or -142.5 bp off the promoter. The transcription of the operon can be repressed by multiple means: -UxuR (UxuR DNA-binding transcriptional repressor) binding -159.5 or -53.5 off the promoter -ExuR (ExuR DNA-binding transcriptional repressor) binding to -159.5 or -53.5 off the promoter -OxyR (OxyR DNA-binding transcriptional dual regulator) binding to -54 or -32 off the promoter

References
PMID 15516583, PMID 3083215, PMID 14529615, PMID 8550444, PMID 8892825, PMID 6281232, PMID 3929016, PMID 7007313, PMID 11115104, PMID 11443091, PMID 15520470, PMID 7610040, PMID 9278503, PMID 16738553

Pathway: Operon: Glucuronate Pathway Inactivation II (SMP0002276, PW002344)